Relations of Homo sapiens ERH in Comparative Toxicogenomics Database, through Pathway Commons
Gene-to-gene relations here were derived automatically, often by joining two papers through a shared chemical. They need not mean that one gene acts on the other.

ERH has its expression controlled by INS [PMID 28628672]; NAT10 [PMID 35877022].
ERH has its state changed by AQP7 [PMID 11972053, 32406909]; AQP9 [PMID 11972053, 19341753, 32406909]; AS3MT [PMID 28537708, 32406909]; CTSL [PMID 23968587, 32406909]; GSTO1 [PMID 16930657, 32406909]; PNP [PMID 12928150, 19248796, 32406909]; SLCO1B1 [PMID 16479312, 32406909].
ERH is affected by 3-isobutyl-1-methyl-7H-xanthine [PMID 28628672]; Arsenic [PMID 35994080]; Arsenic Trioxide [PMID 25419056]; CD437 [PMID 12958071]; Delta(9)-tetrahydrocannabinol [PMID 26504004]; arsenite(3-) [PMID 32406909]; benzatropine [PMID 34122009]; bisphenol A [PMID 29275510, 30903817, 34186270, 34585602]; bisphenol F [PMID 28628672]; cannabidiol [PMID 34122009]; chloropicrin [PMID 26352163]; clozapine [PMID 34122009]; dexamethasone [PMID 28628672]; doxorubicin [PMID 29803840]; indometacin [PMID 28628672]; isobutanol [PMID 29432896]; ivermectin [PMID 32959892]; methotrexate [PMID 24449571]; ozone [PMID 35430440]; sodium arsenite [PMID 20308225, 29361514, 34032870].
ERH is in a complex with G3BP1.